Pathway: oxalate degradation
Organism: Escherichia coli (strain SE11)

Class: Metabolic intermediate degradation

Sub-pathway: CO(2) and formate from oxalate
Step 1 of 2: Formyl-CoA:oxalate CoA-transferase, gene frc (ECSE_2671), UniProt B6I6S5, EC 2.8.3.16
  formyl-CoA + oxalate = oxalyl-CoA + formate [RHEA:16545]
  Function: Involved in the catabolism of oxalate and in the adapatation to low pH via the induction of the oxalate-dependent acid tolerance response (ATR). Catalyzes the transfer of the CoA moiety from formyl-CoA to oxalate (By similarity).
  Evidence for the pathway: by sequence model
